Regulon: T-box(Arg) regulon
Species: Clostridium sp. OhILAs
Database: RegPrecise 3
Biological process: Amino acid metabolism
Effector: Arg-tRNA
Regulator family: RF00230
Regulog: T-box(Arg) - Clostridiaceae
Regulator type: RNA regulatory element
Size: 1 genes in 1 operons
Method: comparative genomics reconstruction; positions are relative to the first gene's start codon

Regulated operons:
- argS. Element: AAAATTCGATGATGA... at -265 (score 109.6). Genes: argS (Clos_2740): Arginyl-tRNA synthetase (EC 6.1.1.19).
